Reaction: 2'-deoxyribonucleoside triphosphate + trdox + H2O = Ribonucleoside triphosphate + Thioredoxin
Not balanced or not checked.

The same reaction in each source database:
- ModelSEED: H2O + 2'-Deoxyribonucleoside triphosphate + trdox = Ribonucleoside triphosphate + trdrd

Names: 2'-Deoxyribonucleoside triphosphate:oxydized-thioredoxin 2'-oxidoreductase; 2'-Deoxyribonucleoside triphosphate:oxydized-thioredoxin; 2'-oxidoreductase; R04315; ribonucleoside-triphosphate reductase (thioredoxin)
EC numbers: 1.17.4.2 (ribonucleoside-triphosphate reductase (thioredoxin))
Source identifiers: ModelSEED rxn06648
MetaNetX MNXR135315
